Increased, adipogenesis leads to Increased, secretion of local growth factors
Key event relationship 1073, AOP-Wiki
Upstream event: Increased, adipogenesis
Downstream event: Increased, secretion of local growth factors

Part of:
- PPARgamma activation leading to sarcomas in rats, mice, and hamsters (AOP 163)